SEED subsystem: Novel non-oxidative pathway of Uracil catabolism

Functional roles, each with the reactions it catalyses.

Allophanate hydrolase (EC 3.5.1.54)
  rxn00002: H2O + 3 H+ + Allophanate => 2 CO2 + 2 NH3
Urease alpha subunit (EC 3.5.1.5)
  rxn00101: H2O + 2 H+ + Urea => CO2 + 2 NH3
Urease beta subunit (EC 3.5.1.5)
  rxn00101: H2O + 2 H+ + Urea => CO2 + 2 NH3
Urease gamma subunit (EC 3.5.1.5)
  rxn00101: H2O + 2 H+ + Urea => CO2 + 2 NH3
Uridine kinase (EC 2.7.1.48)
  rxn00365: ATP + Cytidine <=> ADP + CMP + H+
  rxn00368: UTP + Cytidine <=> UDP + CMP + H+
  rxn00369: GTP + Cytidine <=> GDP + CMP + H+
  rxn00709: ATP + Uridine <=> ADP + H+ + UMP
  rxn00713: GTP + Uridine <=> GDP + H+ + UMP
  rxn00715: ITP + Uridine <=> H+ + IDP + UMP
Uracil phosphoribosyltransferase (EC 2.4.2.9)
  rxn00711: PPi + UMP <=> Uracil + PRPP
Dihydropyrimidine dehydrogenase [NADP+] (EC 1.3.1.2)
  rxn00720: NADP + Hydrouracil <=> NADPH + H+ + Uracil
  rxn01028: NADP + Dihydrothymine <=> NADPH + H+ + Thymine
Dihydropyrimidinase (EC 3.5.2.2)
  rxn01626: H2O + Hydrouracil <=> H+ + 3-Ureidopropanoate
  rxn02190: H2O + Dihydrothymine <=> H+ + 3-Ureidoisobutyrate
Beta-ureidopropionase (EC 3.5.1.6)
  rxn00654: H2O + 2 H+ + 3-Ureidopropanoate => CO2 + NH3 + beta-Alanine
  rxn03188: H2O + 2 H+ + 3-Ureidoisobutyrate => CO2 + NH3 + 3-Aminoisobutanoate

Class: Experimental Subsystems > Pyrimidines